Deoxyepinephrine
Mesocricetus auratus, Comparative Toxicogenomics Database, MeSH D003846

Effects on cell and tissue processes:
- Deoxyepinephrine results in increased lipid catabolic process, in Adipocytes, White (PMID 10344530)
